yersiniose B (cpd25672) in ModelSEED biochemistry

formula C8H16O5, charge 0, mass 192.0; SMILES C[C@H](O)[C@]1(O)C[C@@H](O)[C@H](O)O[C@@H]1C; InChIKey GBHWSZVYPRVYEL-SLBCVNJHSA-N

MetaCyc CPD-9398

Formed in:
- H2O [inside] + ATP [inside] + yersiniose B [outside] => ADP [inside] + Phosphate [inside] + H+ [inside] + yersiniose B [inside] (rxn18430, EC 3.6.3.17)
- yersiniose B [outside] <=> yersiniose B [inside] (rxn29443)
- H+ [outside] + yersiniose B [outside] <=> H+ [inside] + yersiniose B [inside] (rxn29612)